Candidate Homo sapiens genes, from OCR of the figure and alias matching: IL6, JAK1, STAT3, VHL, RHOA, SMAD4

Caption: miR-155 participates in multiple cellular functions. It is possible that hypoxic circumstances might lead to an increase in the production of miR-155 in cancer cells. This is because some response elements are present in the promoter region of miR-155. This particular microRNA has a strong connection to inflammation and exerts a major impact on lung cancer, ultimately having the capacity to alter the survival of cancer cells. In order to accomplish this objective, the levels of the tumor suppressor protein VHL are decreased, which in turn stimulates the development of new blood vessels. One-way TGF facilitates metastasis is by increasing miR-155 levels. This is accomplished through the action of Smad4. MiR-155 reduces RhoA protein levels, which breaks tight junctions and improves epithelial cell plasticity. This results in enhanced invasiveness and migration via enhancing epithelial–mesenchymal transition (EMT), which is triggered by transforming growth factor-beta 3. It is possible that lowering or inhibiting miR-155 could cause cells to halt in the G0/G1 phase of the cell cycle, which will signal the beginning of the process of programmed cell death. As a consequence of this, the growth of cancer cells in DLBCL and ccRC is restricted thanks to this. Another study showed that miR-155 inhibits Caspase 3 activity, which results in reduced cell death in nasopharyngeal cancer. Additionally, miR-155 has the potential to impact glucose metabolism by improving insulin sensitivity. This happens as a result of the suppression of C/EBPβ, which is a negative regulator in the insulin signaling pathway. This, in turn, leads to an increase in glycolysis. Ultimately, the presence of miR-155 is related with lowered levels of SOCS1 in non-small cell lung cancer (NSCLC), which might ultimately contribute to worse survival rates
Paper: Dual role of miR-155 and exosomal miR-155 in tumor angiogenesis: implications for cancer progression and therapy. Qusay Mohammed Hussain, et al. Eur J Med Res. 2025;30(NA). PMC12087080, F2
Pathway figure: miR-155 participates in multiple cellular functions
